An Integrative Approach to the Flavonoid Profile in Some Plants’ Parts of the Annona Genus
An Integrative Approach to the Flavonoid Profile in Some Plants’ Parts of the Annona Genus. Ana Luiza Coeli Cruz Ramos, et al. Plants (Basel). 2022 Nov;11(21):2855. PMC9656113, F7

Simplified biosynthetic pathway of phenolic compounds. Source: Authors, 2022.
